ACSM5 (Homo sapiens): relations recorded in HumanCyc
Pathway Commons derived these pairs by rule from the database's reactions. Any PMIDs belong to those reactions, and may not test the pair.

ACSM5 catalyses a step that follows the step catalysed by AANAT [PMID 10722724, 13084583]; ABHD5; ACAA1; ACAT1 [PMID 3705620, 5862532, 10434065, 12616642, 17371050, 20167786 and 1 more]; ACAT2 [PMID 15733928]; ACOT1 [PMID 16940157]; ACOT12; ACOT2 [PMID 3705620, 5862532, 10434065, 12616642, 16940157, 20470824 and 4 more]; ACOT4 [PMID 16940157]; ACOT7; ACOT8; ACOT9 [PMID 3705620, 5862532, 10434065, 12616642, 16940157, 20470824 and 4 more]; AGPAT1 [PMID 838734]; AGPAT2; AGPAT3; AGPAT4; AGPAT5; ALAS1 [PMID 1939222, 2095458, 3705620, 5862532, 10434065, 12616642 and 1 more]; ALAS2 [PMID 1939222, 2095458, 3705620, 5862532, 10434065, 12616642 and 1 more]; AWAT1; AWAT2; BAAT; CERS1 [PMID 9872981]; CERS2 [PMID 18165233, 20110363]; CERS3 [PMID 22038835].
ACSM5 catalyses a step that follows the step catalysed by CERS4 [PMID 12912983]; CERS5 [PMID 16100120]; CERS6 [PMID 15823095, 25295788]; CHAT; CLYBL [PMID 24334609]; COASY [PMID 11923312]; CPT1A [PMID 29425493]; CPT1B [PMID 9344464]; CPT1C; CPT2 [PMID 1528846]; CRAT [PMID 12526798]; CROT [PMID 10486279]; DGAT1; DGAT2; DLAT [PMID 2198287]; ELOVL1 [PMID 23689133]; ELOVL2 [PMID 12371743]; ELOVL4 [PMID 18329855]; ELOVL6 [PMID 11567032]; FAAH [PMID 9122178, 9822713]; FAR1 [PMID 15220348]; FAR2; FASN [PMID 7567999]; GCAT; GLYAT [PMID 931988, 3705620, 5862532, 7802672, 10434065, 12616642].
ACSM5 catalyses a step that follows the step catalysed by GLYATL1 [PMID 931988, 3705620, 5862532, 7802672, 10434065, 12616642]; GLYATL2 [PMID 931988, 3705620, 5862532, 7802672, 10434065, 12616642]; GNPAT [PMID 9536089]; GNPNAT1; GPAM; GPAT2; GPAT3; GPAT4; HGSNAT; HIBCH [PMID 3705620, 5862532, 8824301, 10434065, 12616642, 13457352]; HMGCR [PMID 10698924]; HMGCS1 [PMID 7913309]; HMGCS2 [PMID 3705620, 5862532, 7893153, 10434065, 11479731, 12616642]; KAT2A [PMID 29211711]; LCLAT1; LPCAT1; LPCAT2; LPCAT3; LPCAT4; LRAT; MBOAT1; MBOAT2; MBOAT7; MOGAT1; MOGAT2.
ACSM5 catalyses a step that follows the step catalysed by MOGAT3; NAA20 [PMID 18570629]; NAA25 [PMID 18570629]; NAGS [PMID 3705620, 5862532, 7126172, 10434065, 12459178, 12616642 and 1 more]; NAT1; NAT2; NAT8; NMT1; NMT2; SAT1 [PMID 7873553]; SAT2; SOAT1 [PMID 9020103, 9857049]; SOAT2 [PMID 9756920]; SPTLC1 [PMID 9363775]; SPTLC2 [PMID 9363775]; SPTLC3 [PMID 9363775]; SPTSSA [PMID 9363775].
ACSM5 catalyses a step that precedes the step catalysed by AK1; AK2; AK3 [PMID 218813, 3705620, 5862532, 10434065, 12616642]; AK4; AK5 [PMID 10215863]; AK7; AK8; AMPD1; AMPD2 [PMID 7646062, 15646034]; AMPD3; NT5C1A [PMID 8967393, 11133996]; NT5C1B; NT5C2; NT5C3A; NT5E; SOAT1 [PMID 9020103].